A compound

[Properties]
  Formula: C15H18N2O5
  Exact mass: 306.1216
  Mol weight: 306.31

This compound is N-Carbobenzoxyglycylproline.
KEGG compound C01632
Also called: Z-Gly-Pro; Z-Gly-Pro-OH

[Cross-references]
  CAS: 1160-54-9
  PubChem: 4782
  ChEBI: 10096
  PDB-CCD: P0H[PDBj]
  NIKKAJI: J203.419K
